Role of Neuroactive Tryptophan Metabolites in Central Fatigue: Establishment of the Fatigue Circuit
Potential Role of Neuroactive Tryptophan Metabolites in Central Fatigue: Establishment of the Fatigue Circuit. Masatoshi Yamashita. Int J Tryptophan Res. 2020;13:1178646920936279. PMC7325545, Figure 2

The neuroactive tryptophan pathway and metabolites.In mammals, as only about 5% of tryptophan is catabolized via the serotonin pathway, the vast majority of tryptophan is metabolized in the kynurenine pathway, which is the precursor pathway for the synthesis of the neuroinhibitory molecule, kynurenic acid, and neurotoxic molecule, quinolinic acid. Is the rate of the kynurenine pathway of tryptophan metabolism involved in central fatigue? If the tryptophan-kynurenine pathway is enhanced during central fatigue, does it lead to a reduction in cognitive functions and severe fatigue?
